Data on one enzyme class from the literature (BRENDA) (part 1 of 3)
Reaction: GDP-beta-L-fucose + N4-{N-acetyl-beta-D-glucosaminyl-(1->2)-alpha-D-mannosyl-(1->3)-[N-acetyl-beta-D-glucosaminyl-(1->2)-alpha-D-mannosyl-(1->6)]-beta-D-mannosyl-(1->4)-N-acetyl-beta-D-glucosaminyl-(1->4)-N-acetyl-beta-D-glucosaminyl}asparagine = GDP + N4-{N-acetyl-beta-D-glucosaminyl-(1->2)-alpha-D-mannosyl-(1->3)-[N-acetyl-beta-D-glucosaminyl-(1->2)-alpha-D-mannosyl-(1->6)]-beta-D-mannosyl-(1->4)-N-acetyl-beta-D-glucosaminyl-(1->4)-[alpha-L-fucosyl-(1->3)]-N-acetyl-beta-D-glucosaminyl}asparagine
Reaction and mechanism in Homo sapiens: GDP-beta-L-fucose + N4-[beta-D-GlcNAc-(1->2)-alpha-D-Man-(1->3)-[beta-D-GlcNAc-(1->2)-alpha-D-Man-(1->6)]-beta-D-Man-(1->4)-beta-D-GlcNAc-(1->4)-beta-D-GlcNAc]-L-asparaginyl-[protein] = GDP + N4-[beta-D-GlcNAc-(1->2)-alpha-D-Man-(1->3)-[beta-D-GlcNAc-(1->2)-alpha-D-Man-(1->6)]-beta-D-Man-(1->4)-beta-D-GlcNAc-(1->4)-[alpha-L-Fuc-(1->3)]-beta-D-GlcNAc]-L-asparaginyl-[protein] (the enzyme contains the conserved alpha 1,3 FucT motif, which is crucial for activity and nucleotide sugar binding) [Jost 2005]
Natural substrates and products in Homo sapiens: GDP-L-fucose + N4-[N-acetyl-beta-D-glucosaminyl-(1-2)-alpha-D-mannosyl-(1-3)-[N-acetyl-beta-D-glucosaminyl-(1-2)-alpha-D-mannosyl-(1-6)]-beta-D-mannosyl-(1-4)-N-acetyl-beta-D-glucosaminyl-(1-4)-N-acetyl-beta-D-glucosaminyl]asparagine -> GDP + N4-[N-acetyl-beta-D-glucosaminyl-(1-2)-alpha-D-mannosyl-(1-3)-[N-acetyl-beta-D-glucosaminyl-(1-2)-alpha-D-mannosyl-(1-6)]-beta-D-mannosyl-(1-4)-N-acetyl-beta-D-glucosaminyl-(1-4)-[alpha-L-fucosyl-(1-3)]-N-acetyl-beta-D-glucosaminyl]asparagine [Scudder 1981]; sialyl Lewis X biosynthesis is mediated by alpha1-3 fucosyltransferase-VIIS, the enzyme is essential for biosynthesis of P- and E-selectin binding ligands in T-cells [Miyashiro 2004]; alpha1,3-fucosylation by FucT-VII is a step in the biosynthesis of Lewis X antigen, FucT-VII stimulates the growth of hepatocarcinoma cells via the cyclin-dependent kinase inhibitor p27Kip1, phosphorylation of the Rb protein is involved, signaling pathway overview [Wang 2005]; GDP-alpha-L-fucose + Galbeta1-4GlcNAc-R => GDP + Galbeta1-4[Fucalpha1-3]GlcNAc-R [De Vries 2001b]; the enzyme synthesizes functional selectin ligands on the surface of leukocytes [De Vries 2001b]; FucT-VII is essential for biosynthesis of selectin binding ligands in T-cells, H-Ras and phosphoinositide 3-kinase cooperate to induce alpha(1,3)-fucosyltransferase VII expression in Jurkat T cells via the Raf-MEK-ERK pathway, but induction of FucT-VII requires the concomitant activation of at least 3 different signaling pathways, overview [Zisoulis 2004]; FucT-IV and FucT-VII are responsible for generation of sialylated Lewis X, i.e. sLex, FucT-VII being the major enzyme form in selectin ligand activity regulating leukocyte recruitment and lymphocyte homing into lymph nodes, FucT-IV and FucT-VII are both involved in conferring L-, P- and E-selectin binding activities to P-selectin glycoprotein ligand-1, i.e. PSGL-1, in humans, overview, FucT-IV and FucT-VII show cooperation in recruitment of selectin-expressing cells on PSGL-1 and in regulating cell rolling velocity and stability [Martinez 2005]; the enzyme is essential for biosynthesis of selectin binding ligands in T-cells [Wagers 2000]; the enzyme is responsible for the generation of functional P- and E-selectin ligands [De Benedetti 2003]
Substrates and products in Homo sapiens: GDP-beta-fucose + fetuin -> GDP + fucosylated fetuin [Miyashiro 2004]; development of a sensitive cell-based assay system to monitor FucT-VII mediated sialyl Lewis biosynthesis [Miyashiro 2004]; GDP-alpha-L-fucose + fetuin -> GDP + 3-alpha-L-fucosyl-fetuin [De Vries 2001b]; GDP-alpha-L-fucose + NeuAcalpha2-3Galbeta1-3GlcNAcbeta-R -> GDP + NeuAcalpha2-3Galbeta1-3[Fucalpha1-3]GlcNAcbeta-R (4% of the activity with NeuAcalpha2-3Galbeta1-4GlcNAc-R) [De Vries 2001b]; GDP-alpha-L-fucose + NeuAcalpha2-3Galbeta1-4GlcNAc -> GDP + NeuAcalpha2-3Galbeta1-4[Fucalpha1-3]GlcNAc (28% of the activity with NeuAcalpha2-3Galbeta1-4GlcNAc-R) [De Vries 2001b]; GDP-alpha-L-fucose + NeuAcalpha2-3Galbeta1-4GlcNAcbeta-R -> GDP + NeuAcalpha2-3Galbeta1-4[Fucalpha1-3]GlcNAcbeta-R (best substrate) [De Vries 2001b]; poorly active with Galbeta1-4GlcNAc-O-(CH2)8-COOCH3, Fucalpha1-2Galbeta1-4GlcNAcbeta-R, Galbeta1-3GlcNAcbeta-R, and Fucalpha1-2Galbeta1-3GlcNAcbeta-R [De Vries 2001b]; GDP-L-fucose + LacNAc-C8 -> GDP + alpha1,3-fucosylated LacNAc-C8 [Jost 2005]; substrate specificities of wild-type and alpha 1,3 FucT motif mutants, overview [Jost 2005]
Metals and ions in Homo sapiens: Mn2+ [Miyashiro 2004, Jost 2005]; Ca2+ (less effective than Mn2+) [De Vries 2001b]; Co2+ (less effective than Mn2+) [De Vries 2001b]; Mg2+ (less effective than Mn2+) [De Vries 2001b]; Mn2+ (activates best at 15 mM) [De Vries 2001b]; activation by divalent cations in descending order: Mn2+, Mg2+, Ca2+, Co2+, while Ni2+ has no effect on the enzyme activity [De Vries 2001b]
Activators (+) in Homo sapiens: H-Ras and phosphoinositide 3-kinase cooperate to induce alpha(1,3)-fucosyltransferase VII expression in Jurkat T cellsvia the Raf-MEK-ERK pathway, but induction of FucT-VII requires the concomitant activation of at least 3 different signaling pathways, overview [Zisoulis 2004]; interleukin-12 i.e. IL-12, and TGF-beta1 strongly induce the enzyme in activated T-cells, IL-12 and TGF-beta1 are important for homing of the T-cells to inflammation sites in the skin and gut, respectively, via selectins, which are bound by ligands expressed by the T-cells involving the enzyme, induction by TGF-beta1 can be blocked by p38 mitogen-activated protein kinase, but is unaffected by mitogen-activated protein/extracellular signal-related kinase kinase inhibitor, overview [Wagers 2000]; enzyme is induced by interleukin 12Rbeta2 and interferon-gamma [De Benedetti 2003]
Inhibitors (-) in Homo sapiens: N-ethylmaleimide (at 3 mM) [Scudder 1981]; p-chloromercuribenzoate (at 0.05 mM: almost 30% of the original enzyme activity remains) [Scudder 1981]; panosialin K (specific inhibition of FucT-VII) [Miyashiro 2004]; iodoacetamide [De Vries 2001a]; ADP (slight inhibition at 3-5 mM) [De Vries 2001b]; CDP (slight inhibition at 3-5 mM) [De Vries 2001b]; Cu2+ [De Vries 2001b]; Fe2+ [De Vries 2001b]; GDP (strong product inhibition, complete inhibition at 5 mM) [De Vries 2001b]; GMP (strong inhibition) [De Vries 2001b]; GTP (strong inhibition) [De Vries 2001b]; no inhibition of the recombinant soluble enzyme by NEM [De Vries 2001b]; NaCl (50% inhibition at 250 mM, complete inhibition at 500 mM and above) [De Vries 2001b]; UDP (slight inhibition at 3-5 mM) [De Vries 2001b]; Zn2+ [De Vries 2001b]
KM in Homo sapiens: 0.0062 mM for GDP-alpha-L-fucose (recombinant soluble enzyme) [De Vries 2001b]; 0.5 mM for fetuin (recombinant soluble enzyme) [De Vries 2001b]; 5.6 mM for NeuAcalpha2-3Galbeta1-4GlcNAc (recombinant soluble enzyme) [De Vries 2001b]; kinetics of wild-type and alpha 1,3 FucT motif mutants [Jost 2005]; 0.019 mM for GDP-L-fucose (pH 6.5, recombinant wild-type FucT VI) [Jost 2005]; 0.069 mM for GDP-L-fucose (pH 6.5, recombinant FucT VI mutant S249A) [Jost 2005]; 0.11 mM for GDP-L-fucose (pH 6.5, recombinant FucT VI mutant F246A) [Jost 2005]; 0.13 mM for LacNAc-C8 (pH 6.5, recombinant FucT VI mutants Y240A and L244A) [Jost 2005]; 0.15 mM for LacNAc-C8 (pH 6.5, recombinant FucT VI mutant F246A) [Jost 2005]; 0.22 mM for GDP-L-fucose (pH 6.5, recombinant FucT VI mutant Y240A) [Jost 2005]; 0.22 mM for LacNAc-C8 (pH 6.5, recombinant wild-type FucT VI) [Jost 2005]; 0.336 mM for GDP-L-fucose (pH 6.5, recombinant FucT VI mutant L244A) [Jost 2005]; 1.6 mM for LacNAc-C8 (pH 6.5, recombinant FucT VI mutant S249A) [Jost 2005]
Specific activity in Homo sapiens: 1.6 µmol/min/mg (purified recombinant soluble enzyme) [De Vries 2001b]; FucT-IV and FucT-VII regulated E-, L-, and P-selectin-dependent rolling of cells, overview [Martinez 2005]
Function in Homo sapiens: physiological function (overexpression of FUT7 up-regulates sLeX synthesis and enhances sLeX-mediated embryo implantation. FUT7 overexpression enhances JAR cell adhesion to RL95-2 cells) [Zhang 2009]
Expression in Homo sapiens: up-regulated (expression of FUT7 and sLeX is significantly increased after transfection of pIRES2-EGFP-FUT7 into RL95-2 cells compared with the parental control and mock vector transfectants) [Zhang 2009]
Localisation in Homo sapiens: Golgi apparatus (lumenal side of the membrane) [De Vries 2001b]; membrane [De Vries 2001b]; in the cytoplasm of mock transfectant [Zhang 2009]
Source tissue in Homo sapiens: cervical epithelium [Scudder 1981]; T-lymphoblastoma cell [Miyashiro 2004]; T-lymphocyte [Miyashiro 2004, Wagers 2000]; leukocyte [De Vries 2001b, Martinez 2005]; JURKAT cell (mechanism of FucT-VII induction, overview) [Zisoulis 2004]; lymphocyte [Zisoulis 2004]; T-cell [Zisoulis 2004]; endothelium [Wagers 2000]; gut [Wagers 2000]; leukocyte (buffy coat) [Wagers 2000]; IL-12 and TGF-beta1 are important for homing of the T-cells to inflammation sites in the skin and gut, respectively, via selectins, which are bound by ligands expressed by the T-cells involving the enzyme [Wagers 2000]; peripheral blood mononuclear cell (CD4+ cell) [Wagers 2000]; skin [Wagers 2000]; T-cell (Th1 cells, of peripheral blood and synovial fluid from juveniles with idiopathic arthritis) [De Benedetti 2003]; Th1-cell (high enzyme expression) [De Benedetti 2003]; NAMALWA cell [Liu 2012]
Post-translational modification in Homo sapiens: glycoprotein (monosaccharide composition analysis of recombinant enzyme expressed in CHO cells) [De Vries 2001a]; glycoprotein (the recombinant enzyme exists in 2 glycoprotein forms of 55 and 49 kDa, cleaving by PNGaseF) [De Vries 2001b]
Variants in Homo sapiens: E247A (site-directed mutagenesis of a residue from the conserved alpha 1,3 FucT motif, below 1% activity compared to the wild-type FucT VI) [Jost 2005]; E257A (site-directed mutagenesis of a residue from the conserved alpha 1,3 FucT motif, below 1% activity compared to the wild-type FucT VI) [Jost 2005]; F242A (site-directed mutagenesis of a residue from the conserved alpha 1,3 FucT motif, below 1% activity compared to the wild-type FucT VI) [Jost 2005]; F246A (site-directed mutagenesis of a residue from the conserved alpha 1,3 FucT motif, 7% activity compared to the wild-type FucT VI) [Jost 2005]; K241A (site-directed mutagenesis of a residue from the conserved alpha 1,3 FucT motif, low expression level in COS-7 cells, below 1% activity compared to the wild-type FucT VI) [Jost 2005]; K258A (site-directed mutagenesis of a residue from the conserved alpha 1,3 FucT motif, inactive mutant) [Jost 2005]; L244A (site-directed mutagenesis of a residue from the conserved alpha 1,3 FucT motif, 7% activity compared to the wild-type FucT VI) [Jost 2005]; N248A (site-directed mutagenesis of a residue from the conserved alpha 1,3 FucT motif, below 1% activity compared to the wild-type FucT VI) [Jost 2005]; S249A (site-directed mutagenesis of a residue from the conserved alpha 1,3 FucT motif, 57% activity compared to the wild-type FucT VI) [Jost 2005]; T256A (site-directed mutagenesis of a residue from the conserved alpha 1,3 FucT motif, below 1% activity compared to the wild-type FucT VI) [Jost 2005]; Y240A (site-directed mutagenesis of a residue from the conserved alpha 1,3 FucT motif, 14% activity compared to the wild-type FucT VI) [Jost 2005]; Y254A (site-directed mutagenesis of a residue from the conserved alpha 1,3 FucT motif, inactive mutant) [Jost 2005]
Subunits in Homo sapiens: 6 neighboring cysteine residues in the enzyme, Cys68-Cys76 at the N-terminus, Cys211-Cys214 in the middle, and Cys318-Cys321 at the C-terminus, are engaged in disulfide bridges, forming small loop structures, enzyme structure modeling using sequnce analysis, mass spectrometry, fold recognition and homology modeling [De Vries 2001a]; x * 49000, recombinant enzyme glycoform 1, SDS-PAGE, x * 55000, recombinant enzyme glycoform 1, SDS-PAGE [De Vries 2001b]
Molecular weight in Homo sapiens: 49000 Da (x * 49000, recombinant enzyme glycoform 1, SDS-PAGE, x * 55000, recombinant enzyme glycoform 1, SDS-PAGE) [De Vries 2001b]; 55000 Da (x * 49000, recombinant enzyme glycoform 1, SDS-PAGE, x * 55000, recombinant enzyme glycoform 1, SDS-PAGE) [De Vries 2001b]
pH optimum in Homo sapiens: 7.2 [Scudder 1981]; 7 (assay at) [Miyashiro 2004]; 7-10 (the recombinant enzyme shows a broad pH-optimum) [De Vries 2001b]; 6.5 (assay at) [Jost 2005]
pH range in Homo sapiens: 6-11 (enzyme is not affected by high pH but shows no activity at pH below pH 5.5) [De Vries 2001b]
Temperature optimum in Homo sapiens: 37 °C [Scudder 1981]; 37 °C (assay at) [Miyashiro 2004]
Cloning in Homo sapiens: gene FUT7, stable expression in MOLT-4 8H cells being induced by the recombinant enzyme in presence of mifepristone to produce sL2x epitopes, expression of Staphylococcus aureus protein A-human FucT-VII fusion protein in Spodoptera frugiperda Sf21 insect cells via the baculovirus infection system [Miyashiro 2004]; expression of FucT-VII in H7721 hepatocarcinoma cells [Wang 2005]; expression in CHO cells [De Vries 2001a]; expression of the soluble enzyme, by constructing a fusion enzyme amino acid residues 1-63 of a mammalian enzyme fused to the stem and the catalytic region of residues 39-342 of the enzyme, in CHO cells [De Vries 2001b]; expression of wild-type and mutant FucT VIs in COS-7 cells as soluble N-terminal protein A-fusion proteins, mutant K241A shows a low expression level [Jost 2005]; 1121-bp PCR product of cDNA containing the full length of the FUT7 gene ligated into the pM.D.18-T cloning vector, propagation in Escherichia coli DH5alpha. Full coding sequence of FUT7 subcloned into pIRES2-EGFP expression vector and transiently transfected into RL95-2 cells or injected into the uteri of early pregnant mice [Zhang 2009]; the complex of the FUT7-cytoplasmic tail and bovine UDP-galactose:beta-N-acetylglucosaminide: beta1,4-galactosyltransferase 1 is expressed in Sf9 insect cells [Geisler 2015]
Purification in Homo sapiens: recombinant soluble enzyme from CHO cells by GDP-hexanolamine affinity chromatography to homogeneity [De Vries 2001b]; recombinant soluble protein A-fusion wild-type and mutant FucT VIs from COS-7 cells by IgG affinity chromatography [Jost 2005]
Application in Homo sapiens: pharmacology (the enzyme is a target for rational inhibitor design for medication in the treatment of rheumatoid arthritis) [De Vries 2001b]
Substrates and products in Helicobacter pylori: GDP-fucose + N-acetyllactosamine -> GDP + 3-fucosyl-N-acetyllactosamine [Lin 2006]; GDP-fucose + N-acetyllactosamine -> GDP + Galbeta1-4(Fucalpha1-3)GlcNAc (FucT involved in production of the Lewis x trisaccharide, the major component of the bacterias lipopolysaccharides) [Sun 2007]
Inhibitors (-) in Helicobacter pylori: GDP-hexylamine [Sun 2007]; GDP-N-(biphenyl-4-ylmethyl)-5-(1H-1,2,3-triazol-1-yl)pentanamide [Sun 2007]; GDP-propylamine [Sun 2007]
Ki in Helicobacter pylori: 0.00059 mM for GDP-N-(biphenyl-4-ylmethyl)-5-(1H-1,2,3-triazol-1-yl)pentanamide [Sun 2007]
KM in Helicobacter pylori: 0.0683 mM for GDP-fucose (deletion mutant FTdelta23 with 23 residues deleted from the C-terminus) [Lin 2006]; 0.07864 mM for GDP-fucose (deletion mutant FTdelta66 with 66 residues deleted from the C-terminus) [Lin 2006]; 0.07967 mM for GDP-fucose (deletion mutant FTdelta38 with 38 residues deleted from the C-terminus) [Lin 2006]; 0.08831 mM for GDP-fucose (deletion mutant FTdelta45 with 45 residues deleted from the C-terminus) [Lin 2006]; 0.09356 mM for GDP-fucose (deletion mutant FTdelta28 with 28 residues deleted from the C-terminus) [Lin 2006]; 0.09864 mM for GDP-fucose (deletion mutant FTdelta80 with 80 residues deleted from the C-terminus) [Lin 2006]; 0.228 mM for GDP-fucose (deletion mutant FTdelta115 with 115 residues deleted from the C-terminus) [Lin 2006]; 0.7 mM for LacNAc (deletion mutant FTdelta38 with 38 residues deleted from the C-terminus) [Lin 2006]; 0.71 mM for LacNAc (deletion mutant FTdelta45 with 45 residues deleted from the C-terminus) [Lin 2006]; 0.71 mM for LacNAc (deletion mutant FTdelta66 with 66 residues deleted from the C-terminus) [Lin 2006]; 0.78 mM for LacNAc (deletion mutant FTdelta23 with 23 residues deleted from the C-terminus) [Lin 2006]; 0.78 mM for LacNAc (deletion mutant FTdelta28 with 28 residues deleted from the C-terminus) [Lin 2006]; 0.89 mM for LacNAc (deletion mutant FTdelta80 with 80 residues deleted from the C-terminus) [Lin 2006]; 8.92 mM for LacNAc (deletion mutant FTdelta115 with 115 residues deleted from the C-terminus) [Lin 2006]; 0.08016 mM for GDP-fucose (FucT 45, N240A mutant) [Sun 2007]; 0.08831 mM for GDP-fucose (FucT 45) [Sun 2007]; 0.157 mM for GDP-fucose (FucT 45, Y246F mutant) [Sun 2007]; 0.2223 mM for GDP-fucose (FucT 115) [Sun 2007]; 0.59-1 mM for GDP-fucose (FucT 45, R195K mutant) [Sun 2007]; 0.71 mM for N-acetyllactosamine (FucT 45) [Sun 2007]; 0.8 mM for GDP-fucose (FucT 45, Y246A mutant) [Sun 2007]; 1.29 mM for N-acetyllactosamine (FucT 45, Y246F mutant) [Sun 2007]; 2.39 mM for N-acetyllactosamine (FucT 45, Y246A mutant) [Sun 2007]; 8.92 mM for N-acetyllactosamine (FucT 115) [Sun 2007]; 10.35 mM for N-acetyllactosamine (FucT 45, R195K mutant) [Sun 2007]; 12.77 mM for N-acetyllactosamine (FucT 45, N240A mutant) [Sun 2007]
Specific activity in Helicobacter pylori: 0.38 µmol/min/mg (deletion mutant FTdelta115 with 115 residues deleted from the C-terminus, substrate LacNAc) [Lin 2006]; 2.52 µmol/min/mg (deletion mutant FTdelta23 with 23 residues deleted from the C-terminus, substrate LacNAc) [Lin 2006]; 4.84 µmol/min/mg (deletion mutant FTdelta28 with 28 residues deleted from the C-terminus, substrate LacNAc) [Lin 2006]; 5.04 µmol/min/mg (deletion mutant FTdelta38 with 38 residues deleted from the C-terminus, substrate LacNAc) [Lin 2006]; 5.2 µmol/min/mg (deletion mutant FTdelta80 with 80 residues deleted from the C-terminus, substrate LacNAc) [Lin 2006]; 5.72 µmol/min/mg (deletion mutant FTdelta45 with 45 residues deleted from the C-terminus, substrate LacNAc) [Lin 2006]; 5.82 µmol/min/mg (deletion mutant FTdelta66 with 66 residues deleted from the C-terminus, substrate LacNAc) [Lin 2006]
Variants in Helicobacter pylori: structural analysis of the FT of Helicobacter pylori by systematic C-terminal truncation reveals that up to 80 residues, including the region rich in hydrophobic and positively charged residues (434-478) and 5 of the 10 tandem repeats of 7 amino acids each (399-433) can be removed without significant change in structure and catalysis, half of the heptad repeats required to maintain both the secondary and native quaternary structures, systematic deletion of the C-terminus considerably improves the solubility of the protein, truncated forms are highly specific for type 2 sugar substrates that contain the Galbeta-1,4-GlcNAc structure, type 1 substrate Galbeta-1,3-GlcNAc is not accepted [Lin 2006]; E249A (FucT 45, no activity) [Sun 2007]; E249D (FucT 45, no activity) [Sun 2007]; E249Q (FucT 45, no activity) [Sun 2007]; E95A (FucT 45, no activity) [Sun 2007]; E95D (FucT 45, no activity) [Sun 2007]; K250A (FucT 45, no activity) [Sun 2007]; L202M (to introduce methionine) [Sun 2007]; N240D (FucT 45, active) [Sun 2007]; R195A (FucT 45, no activity) [Sun 2007]; R195K (FucT 45, active) [Sun 2007]; Y246A (FucT 45, active) [Sun 2007]; Y246F (FucT 45, active) [Sun 2007]
pH optimum in Helicobacter pylori: 7.5 (glycosyltransferase assay) [Lin 2006]
Temperature optimum in Helicobacter pylori: 25 °C (glycosyltransferase assay) [Lin 2006]
Crystal structure in Helicobacter pylori: by the hanging drop vapor diffusion method, as FucT, FucT-GDPfucose and FucT-GDP complexes [Sun 2007]
Cloning in Helicobacter pylori: expression in Escherichia coli DH5alpha or BL21 [Lin 2006]; overexpression Escherichia coli to obtain a selenomethionine-labeled L202M FucT for crystallization [Sun 2007]
Natural substrates and products in Caenorhabditis elegans: GDP-beta-L-fucose + Manalpha(1->6)[Manalpha(1->3)]Manbeta(1->4)GlcNAcbeta(1->4)[L-Fucalpha(1->6)]GlcNAc -> GDP + Manalpha(1->6)[Manalpha(1->3)]Manbeta(1->4)GlcNAcbeta(1->4)[L-Fucalpha(1->3)][L-Fucalpha(1->6)]GlcNAc [Both 2011]
Substrates and products in Caenorhabditis elegans: GDP-fucose + Galbeta1-4GlcNAcalpha-p-nitrophenol -> Galbeta1-4(Fucalpha1-3)GlcNAcalpha-p-nitrophenol (CFET-3 required no cations, CFET-4 required divalent cations) [Nguyen 2007]; GDP-fucose + Galbeta1-4GlcNAcbeta1-3Galbeta1-4Glc -> GDP + Galbeta1-4(Fucalpha1-3)GlcNAcbeta1-3Galbeta1-4Glc (CFET-3 required no cations, CFET-4 required divalent cations) [Nguyen 2007]; GDP-fucose + GalNAcbeta1-4GlcNAcbeta1-3Galbeta1-4Glc -> GalNAcbeta1-4(Fucalpha1-3)GlcNAcbeta1-3Galbeta1-4Glc (LDNT, CFET-2) [Nguyen 2007]; GDP-fucose + Manalpha1-3(Manalpha1-6)Manbeta1-4GlcNAcbeta1-4(Fucalpha1-6)GlcNAcbeta1-Asn -> Manalpha1-3(Manalpha1-6)Manbeta1-4GlcNAcbeta1-4(Fucalpha1-6)(Fucalpha1-3)GlcNAcb1-Asn (CFET-1) [Nguyen 2007]; GDP-fucose + Manalpha1-3(Manalpha1-6)Manbeta1-4GlcNAcbeta1-4GlcNAcbeta1-Asn -> GDP + Manalpha1-3(Manalpha1-6)Manbeta1-4GlcNAcbeta1-4(Fucalpha1-3)GlcNAcbeta1-Asn (CFET-1, Nglycan pentasaccharide core acceptor as substrate) [Nguyen 2007]; GDP-beta-L-fucose + Manalpha(1->6)(Manalpha(1->3))Manalpha(1->6)(Manalpha(1->3))Manbeta(1->4)GlcNAcbeta(1->4)GlcNAc -> GDP + Manalpha(1->6)(Manalpha(1->3))Manalpha(1->6)(Manalpha(1->3))Manbeta(1->4)GlcNAcbeta(1->4)[Fucalpha(1->3)]GlcNAc [Both 2011]
Metals and ions in Caenorhabditis elegans: Ca2+ (activating for CFET-1, 2 and 3, inhibitory for CFET-4) [Nguyen 2007]; Co2+ (activating for CFET-1 and 3, no effect on CFET-2 and 4) [Nguyen 2007]; Cu2+ (inhibitory for CFET-1, 2, 3 and 4) [Nguyen 2007]; Mg2+ (activating for CFET-1 and 2, inhibitory for CFET-3 and 4) [Nguyen 2007]; Mn2+ (activating for CFET-1, inhibitory for CFET-2, 3 and 4) [Nguyen 2007]; Ni2+ (inihibitory for CFET-1, 2, 3 and 4) [Nguyen 2007]; Zn2+ (activating for CFET 2, inhibitory for CFET-1, 3 and 4) [Nguyen 2007]; Ca2+ (the enzyme is also active in the presence of Mg2+, Co2+, Ni2+ and Ca2+) [Both 2011]; Co2+ (the enzyme is also active in the presence of Mg2+, Co2+, Ni2+ and Ca2+) [Both 2011]; Mg2+ (the enzyme is also active in the presence of Mg2+, Co2+, Ni2+ and Ca2+) [Both 2011]; Mn2+ (highest relative enzyme activity in the presence of Mn2+) [Both 2011]; Zn2+ and Cu2+ ions do not activate the enzyme [Both 2011]; Ni2+ (the enzyme is also active in the presence of Mg2+, Co2+, Ni2+ and Ca2+) [Both 2011]
Inhibitors (-) in Caenorhabditis elegans: Cu2+ (3% residual activity in the presence of 1 mM) [Both 2011]; EDTA (about 5% residual activity in the presence of 10 mM) [Both 2011]; Zn2+ (3% residual activity in the presence of 1 mM) [Both 2011]
Source tissue in Caenorhabditis elegans: egg (CFET-1) [Nguyen 2007]; neuron (CFET-1) [Nguyen 2007]
Post-translational modification in Caenorhabditis elegans: glycoprotein [Both 2011]
Variants in Caenorhabditis elegans: D303E (the mutant retains 23.8% of the wild type activity) [Both 2011]; N194Q (glycosylation site mutant with less than 1% of wild type activity) [Both 2011]; S243A (the mutant retains 16.2% of the wild type activity) [Both 2011]; T361A (the mutant retains 24.3% of the wild type activity) [Both 2011]
Subunits in Caenorhabditis elegans: x * 45000, SDS-PAGE [Yan 2013]
Molecular weight in Caenorhabditis elegans: 51000 Da (SDS-PAGE, Western blot) [Nguyen 2007]; 45000 Da (x * 45000, SDS-PAGE) [Yan 2013]
pH optimum in Caenorhabditis elegans: 7.5 [Both 2011]
Temperature optimum in Caenorhabditis elegans: 23 °C (room temperature) [Nguyen 2007]; 25-30 °C [Both 2011]
Thermal stability in Caenorhabditis elegans: 23-37 °C (loss of activity at 37°C) [Nguyen 2007]
Cloning in Caenorhabditis elegans: expression in COS7 cells, fusion of CFET-1 to green fluorescent protein [Nguyen 2007]; expressed in Pichia pastoris strain GS115 [Both 2011]; expressed in Pichia pastoris [Yan 2013]
Purification in Caenorhabditis elegans: Ni-NTA or HisTrap column chromatography [Both 2011]

Enzyme: EC 2.4.1.214: glycoprotein 3-alpha-L-fucosyltransferase.
Class: Transferases > Glycosyltransferases > Hexosyltransferases
Synonyms: alpha 1,3-fucosyltransferase VI, alpha(1,3)-fucosyltransferase VII, alpha(1,3)-fucosyltransferase-IV, alpha(1,3)-fucosyltransferase-VII, alpha(1,3)fucosyltransferase, alpha-1,3-fucosyltransferase-VII, alpha1,3-fucosyltransferase, alpha1,3-fucosyltransferase 10, alpha1,3-fucosyltransferase 7, alpha1,3-fucosyltransferase 9, alpha1,3-fucosyltransferase IX, alpha1,3-fucosyltransferases, alpha1,3FTs, alpha1-3 fucosyltransferase-VII, alpha3-fucosyltransferase, alpha3-FucT VII, AtFUT11, CEFT-1, CEFT-2, CEFT-3, CEFT-4, CEFT-5, CEFT3, core alpha-(1,3)-fucosyltransferase, core alpha1,3-fucosyltransferase, Fuc-T C3, Fuc-TVII, fucosyltransferase A, fucosyltransferase VII, FucT, FucT 115, FucT 45, FucT VI, FucT VII, FucT-IV, FucT-VII, FucT1, FucTA, FucTC, FUT-1, FUT-6, FUT10, FUT11, FUT7, Fut9, GDP-fucose:beta-N-acetylglucosamine (Fuc to (Fuca1-6GlcNAc)-Asn-peptide) alpha1-3-fucosyltransferase, GDP-L-fuc:Asn-linked GlcNAc alpha1,3-fucosyltransferase, GDP-L-fuc:N-acetyl-beta-D-glucosaminide alpha1,3-fucosyltransferase
KEGG pathways: Various types of N-glycan biosynthesis
MetaCyc pathways: complex N-linked glycan biosynthesis (plants)
Protein in Homo sapiens: studied in [Scudder 1981, Miyashiro 2004, De Vries 2001a, De Vries 2001b, Jost 2005, Zisoulis 2004, Martinez 2005, Wagers 2000, De Benedetti 2003, Liu 2012]; FucT-VII [Wang 2005]; FUT7 (Q11130) [Zhang 2009, Geisler 2015]
Names used in Homo sapiens: alpha1-3 fucosyltransferase-VII [Miyashiro 2004]; FucT-VII [Miyashiro 2004, Wang 2005, Zisoulis 2004, Martinez 2005, Wagers 2000, De Benedetti 2003]; alpha-1,3-fucosyltransferase-VII [Wang 2005]; alpha3-FucT VII [De Vries 2001a]; fucosyltransferase VII [De Vries 2001a, Zhang 2009]; FucT VII [De Vries 2001a, De Vries 2001b]; alpha3-fucosyltransferase [De Vries 2001b]; alpha 1,3-fucosyltransferase VI [Jost 2005]; FucT VI [Jost 2005]; alpha(1,3)-fucosyltransferase VII [Zisoulis 2004, Wagers 2000]; alpha1,3-fucosyltransferase [Martinez 2005]; FucT-IV [Martinez 2005]; alpha(1,3)-fucosyltransferase-VII [De Benedetti 2003]; FUT7 [Zhang 2009, Geisler 2015]; alpha1,3-fucosyltransferase 9 [Liu 2012]; Fut9 [Liu 2012]; alpha1,3-fucosyltransferase 7 [Geisler 2015]
Protein in Helicobacter pylori: fucT (O30511) [Lin 2006]; studied in [Sun 2007]
Names used in Helicobacter pylori: alpha1,3-fucosyltransferase [Lin 2006, Sun 2007]; FucT [Sun 2007]; FucT 115 (truncated FucT with C-terminal 115 residues) [Sun 2007]; FucT 45 (truncated FucT with C-terminal 45 residues) [Sun 2007]
Protein in Caenorhabditis elegans: wild type and CEFT-1/VC378, CEFT-2/RB511, CEFT-3/RB706,CEFT-4/VC182, and CEFT-5/VC212 deletion mutants [Nguyen 2007]; fut-1 (G5EDR5) [Both 2011]; studied in [Yan 2013]
Names used in Caenorhabditis elegans: alpha1,3-fucosyltransferase [Nguyen 2007, Yan 2013]; alpha1,3FTs [Nguyen 2007]; CEFT-1 [Nguyen 2007]; CEFT-2 [Nguyen 2007]; CEFT-3 [Nguyen 2007]; CEFT-4 [Nguyen 2007]; CEFT-5 [Nguyen 2007]; core alpha1,3-fucosyltransferase [Both 2011]; FUT-1 [Both 2011]; CEFT3 [Yan 2013]; FUT-6 [Yan 2013]

References:
[Scudder 1981] Scudder, P.R.; Chantler, E.N. Glycosyltransferases of the human cervical epithelium. I. Characterization of a beta-galactoside alpha-2-L-fucosyltransferase and the identification of a beta-N-acetylglucosaminide alpha-3-L-fucosyltransferase (1981), Biochim. Biophys. Acta, 660, 128-135.
[Miyashiro 2004] Miyashiro, M.; Furuya, S.; Fujishige, K.; Sugita, T. Highly sensitive cell-based assay system to monitor the sialyl Lewis X biosynthesis mediated by alpha1-3 fucosyltransferase-VII (2004), Biochem. Biophys. Res. Commun., 324, 98-107.
[Wang 2005] Wang, Q.Y.; Guo, P.; Duan, L.L.; Shen, Z.H.; Chen, H.L. alpha-1,3-Fucosyltransferase-VII stimulates the growth of hepatocarcinoma cells via the cyclin-dependent kinase inhibitor p27Kip1 (2005), Cell. Mol. Life Sci., 62, 171-178.
[De Vries 2001a] De Vries, T.; Yen, T.Y.; Joshi, R.K.; Storm, J.; Van den Eijnden, D.H.; Knegtel, R.M.A.; Bunschoten, H.; Joziasse, D.H.; Macher, B.A. Neighboring cysteine residues in human fucosyltransferase VII are engaged in disulfide bridges, forming small loop structures (2001), Glycobiology, 11, 423-432.
[De Vries 2001b] De Vries, T.; Storm, J.; Rotteveel, F.; Verdonk, G.; Van Duin, M.; Van den Eijnden, D.H.; Joziasse, D.H.; Bunschoten, H. Production of soluble human alpha3-fucosyltransferase (FucT VII) by membrane targeting and in vivo proteolysis (2001), Glycobiology, 11, 711-717.
[Jost 2005] Jost, F.; de Vries, T.; Knegtel, R.M.; Macher, B.A. Mutation of amino acids in the alpha 1,3-fucosyltransferase motif affects enzyme activity and Km for donor and acceptor substrates (2005), Glycobiology, 15, 165-175.
[Zisoulis 2004] Zisoulis, D.G.; Kansas, G.S. H-Ras and phosphoinositide 3-kinase cooperate to induce alpha(1,3)-fucosyltransferase VII expression in Jurkat T cells (2004), J. Biol. Chem., 279, 39495-39504.
[Martinez 2005] Martinez, M.; Joffraud, M.; Giraud, S.; Baisse, B.; Bernimoulin, M.P.; Schapira, M.; Spertini, O. Regulation of PSGL-1 interactions with L-selectin, P-selectin, and E-selectin: role of human fucosyltransferase-IV and -VII (2005), J. Biol. Chem., 280, 5378-5390.
[Wagers 2000] Wagers, A.J.; Kansas, G.S. Potent induction of alpha(1,3)-fucosyltransferase VII in activated CD4+ T cells by TGF-beta1 through a p38 mitogen-activated protein kinase-dependent pathway (2000), J. Immunol., 165, 5011-5016.
[De Benedetti 2003] De Benedetti, F.; Pignatti, P.; Biffi, M.; Bono, E.; Wahid, S.; Ingegnoli, F.; Chang, S.Y.; Alexander, H.; Massa, M.; Pistorio, A.; Martini, A.; Pitzalis, C.; Sinigaglia, F.; Rogge, L. Increased expression of alpha(1,3)-fucosyltransferase-VII and P-selectin binding of synovial fluid T cells in juvenile idiopathic arthritis (2003), J. Rheumatol., 30, 1611-1615.
[Lin 2006] Lin, S.W.; Yuan, T.M.; Li, J.R.; Lin, C.H. Carboxyl terminus of Helicobacter pylori alpha1,3-fucosyltransferase determines the structure and stability (2006), Biochemistry, 45, 8108-8116.
[Nguyen 2007] Nguyen, K.; van Die, I.; Grundahl, K.M.; Kawar, Z.S.; Cummings, R.D. Molecular cloning and characterization of the Caenorhabditis elegans alpha1,3-fucosyltransferase family (2007), Glycobiology, 17, 586-599.
[Sun 2007] Sun, H.Y.; Lin, S.W.; Ko, T.P.; Pan, J.F.; Liu, C.L.; Lin, C.N.; Wang, A.H.; Lin, C.H. Structure and mechanism of Helicobacter pylori fucosyltransferase. A basis for lipopolysaccharide variation and inhibitor design (2007), J. Biol. Chem., 282, 9973-9982.
[Zhang 2009] Zhang, Y.; Liu, S.; Liu, Y.; Wang, Z.; Wang, X.; Yan, Q. Overexpression of fucosyltransferase VII (FUT7) promotes embryo adhesion and implantation (2009), Fertil. Steril., 91, 908-914.
[Both 2011] Both, P.; Sobczak, L.; Breton, C.; Hann, S.; Noebauer, K.; Paschinger, K.; Kozmon, S.; Mucha, J.; Wilson, I.B. Distantly related plant and nematode core alpha1,3-fucosyltransferases display similar trends in structure-function relationships (2011), Glycobiology, 21, 1401-1415.
[Liu 2012] Liu, T.W.; Kaji, H.; Togayachi, A.; Ito, H.; Sato, T.; Narimatsu, H. A chemoenzymatic approach toward the identification of fucosylated glycoproteins and mapping of N-glycan sites (2012), Glycobiology, 22, 630-637.
[Yan 2013] Yan, S.; Serna, S.; Reichardt, N.C.; Paschinger, K.; Wilson, I.B. Array-assisted characterization of a fucosyltransferase required for the biosynthesis of complex core modifications of nematode N-glycans (2013), J. Biol. Chem., 288, 21015-21028.
[Geisler 2015] Geisler, C.; Mabashi-Asazuma, H.; Kuo, C.W.; Khoo, K.H.; Jarvis, D.L. Engineering beta1,4-galactosyltransferase I to reduce secretion and enhance N-glycan elongation in insect cells (2015), J. Biotechnol., 193, 52-65.